Drug: Cyclobutyrol (INN)
KEGG drug D07104

## Properties
  Formula: C10H18O3
  Exact mass: 186.1256
  Mol weight: 186.25

## Efficacy
  Choleretic

## Classification
  Anatomical Therapeutic Chemical (ATC) classification > A ALIMENTARY TRACT AND METABOLISM > A05 BILE AND LIVER THERAPY > A05A BILE THERAPY > A05AX Other drugs for bile therapy > A05AX03 Cyclobutyrol

## Comment
  ATC code: A05AX03

## Cross-references
  CAS: 512-16-3
  PubChem: 51091444
  LigandBox: D07104
  NIKKAJI: J2.058C
